Automatic matches of the figure's words to Homo sapiens gene names (unchecked): MSC, SLC25A37, MIR17HG, MIR221, MIR199B, AKT1, AKT2, AKT3, PIK3CA, PIK3CB, PIK3CD, PIK3CG, PIK3R3, PIK3R4, PIK3R5, PIK3R6, PIK3R1, PIK3R2, HLA-C

Caption: Diagram illustrates how MSC-derived exosomes can regulate expression of miRNA and activate PI3K/Akt, which induce activation of the PI3/AKT signaling pathway in neural cells, leading to promotion of nerve regeneration
Paper: Cell-free therapy based on extracellular vesicles: a promising therapeutic strategy for peripheral nerve injury. Mojdeh Salehi Namini, et al. Stem Cell Res Ther. 2023;14(9):254. PMC10510237, F3
Pathway figure: Cell-free therapy based on extracellular vesicles: a promising therapeutic strategy for peripheral nerve injury
